EC 3.4.22.B60: cathepsin L2 (BRENDA)
Reaction: preference for Arg in the P1 position, Pro is accepted in the P2 position
Class: Hydrolases > Acting on peptide bonds (peptidases) > Cysteine endopeptidases
Synonyms: cathepsin L2, cathepsin L2 protease, CatL2, CL2, FhCatL2, FhCL2

Dowd, A.J.; Smith, A.M.; McGonigle, S.; Dalton, J.P. Purification and characterization of a second cathepsin L proteinase secreted by parasitic trematode Fasciola hepatica (1994), Eur. J. Biochem., 223, 91-98.
Organisms: Fasciola hepatica
Protein: P80342 (fragment)
Substrates and products: benzoyl-Phe-Val-Arg-4-methylcoumarinyl-7-amide + H2O -> benzoyl-Phe-Val-Arg + 7-amino-4-methylcoumarin (cathepsin L2); benzyloxycarbonyl-Arg-4-methylcoumarinyl-7-amide + H2O -> benzyloxycarbonyl-Arg + 7-amino-4-methylcoumarin (cathepsin L2); benzyloxycarbonyl-Arg-Arg-4-methylcoumarinyl-7-amide + H2O -> benzyloxycarbonyl-Arg-Arg + 7-amino-4-methylcoumarin (cathepsin L2); benzyloxycarbonyl-Phe-Arg-4-methylcoumarinyl-7-amide + H2O -> benzyloxycarbonyl-Phe-Arg + 7-amino-4-methylcoumarin (cleaved by cathepsin L2 with much greater affinity than by cathepsin L1); Leu-Val-Tyr-4-methylcoumarinyl-7-amide + H2O -> Leu-Val-Tyr + 7-amino-4-methylcoumarin (cleaved by cathepsin L2 with much greater affinity than by cathepsin L1); cathepsin L1 and cathepsin L2 proteinases may be the prime mechanism by which the parasite penetrates tissue; succinyl-Ala-Phe-Lys-4-methylcoumarinyl-7-amide + H2O -> succinyl-Ala-Phe-Lys + 7-amino-4-methylcoumarin (cathepsin L2); succinyl-Leu-Leu-Val-Tyr-4-methylcoumarinyl-7-amide + H2O -> succinyl-Leu-Leu-Val-Tyr + 7-amino-4-methylcoumarin (cathepsin L2); tert-butyloxycarbonyl-Val-Leu-Lys-4-methylcoumarinyl-7-amide + H2O -> tert-butyloxycarbonyl-Val-Leu-Lys + 7-amino-4-methylcoumarin (cathepsin L2); tert-butyloxycarbonyl-Val-Pro-Arg-4-methylcoumarinyl-7-amide + H2O -> tert-butyloxycarbonyl-Val-Pro-Arg + 7-amino-4-methylcoumarin (cleaved by cathepsin L2 with much greater affinity than by cathepsin L1); tosyl-Ala-Phe-Lys-4-methylcoumarinyl-7-amide + H2O -> tosyl-Ala-Phe-Lys + 7-amino-4-methylcoumarin (cathepsin L2); tosyl-Gly-Pro-Arg-4-methylcoumarinyl-7-amide + H2O -> tosyl-Gly-Pro-Arg + 7-amino-4-methylcoumarin (cleaved by cathepsin L2 with much greater affinity than by cathepsin L1); tosyl-Gly-Pro-Lys-4-methylcoumarinyl-7-amide + H2O -> tosyl-Gly-Pro-Lys + 7-amino-4-methylcoumarin (cleaved by cathepsin L2 with much greater affinity than by cathepsin L1)
Inhibitors (-): Tetranitromethane (cathepsin L2 is completely inactivated by 4 mM tetranitromethane, cathepsin L1 is not inactivated)
KM: 0.0012 mM for benzoyl-Phe-Val-Arg-4-methylcoumarinyl-7-amide (pH 7.0, 37°C, cathepsin L2); 0.0038 mM for Leu-Val-Tyr-4-methylcoumarinyl-7-amide (pH 7.0, 37°C, cathepsin L2); 0.004 mM for benzyloxycarbonyl-Phe-Arg-4-methylcoumarinyl-7-amide (pH 7.0, 37°C, cathepsin L2); 0.0073 mM for tert-butyloxycarbonyl-Val-Leu-Lys-4-methylcoumarinyl-7-amide (pH 7.0, 37°C, cathepsin L2); 0.0091 mM for benzyloxycarbonyl-Arg-Arg-4-methylcoumarinyl-7-amide (pH 7.0, 37°C, cathepsin L2); 0.0141 mM for benzyloxycarbonyl-Arg-4-methylcoumarinyl-7-amide (pH 7.0, 37°C, cathepsin L2); 0.0171 mM for tosyl-Gly-Pro-Arg-4-methylcoumarinyl-7-amide (pH 7.0, 37°C, cathepsin L2); 0.0232 mM for succinyl-Leu-Leu-Val-Tyr-4-methylcoumarinyl-7-amide (pH 7.0, 37°C, cathepsin L2); 0.0248 mM for tert-butyloxycarbonyl-Val-Pro-Arg-4-methylcoumarinyl-7-amide (pH 7.0, 37°C, cathepsin L2); 0.0355 mM for tosyl-Gly-Pro-Lys-4-methylcoumarinyl-7-amide (pH 7.0, 37°C, cathepsin L2); 0.0412 mM for succinyl-Ala-Phe-Lys-4-methylcoumarinyl-7-amide (pH 7.0, 37°C, cathepsin L2)
kcat: 0.02 s-1 for benzyloxycarbonyl-Arg-Arg-4-methylcoumarinyl-7-amide (pH 7.0, 37°C, cathepsin L2); 0.06 s-1 for benzoyl-Phe-Val-Arg-4-methylcoumarinyl-7-amide (pH 7.0, 37°C, cathepsin L2); 0.08 s-1 for succinyl-Leu-Leu-Val-Tyr-4-methylcoumarinyl-7-amide (pH 7.0, 37°C, cathepsin L2); 0.09 s-1 for benzyloxycarbonyl-Arg-4-methylcoumarinyl-7-amide (pH 7.0, 37°C, cathepsin L2); 0.14 s-1 for succinyl-Ala-Phe-Lys-4-methylcoumarinyl-7-amide (pH 7.0, 37°C, cathepsin L2); 0.21 s-1 for Leu-Val-Tyr-4-methylcoumarinyl-7-amide (pH 7.0, 37°C, cathepsin L2); 0.56 s-1 for benzyloxycarbonyl-Phe-Arg-4-methylcoumarinyl-7-amide (pH 7.0, 37°C, cathepsin L2); 1.19 s-1 for tert-butyloxycarbonyl-Val-Pro-Arg-4-methylcoumarinyl-7-amide (pH 7.0, 37°C, cathepsin L2); 1.37 s-1 for tosyl-Gly-Pro-Lys-4-methylcoumarinyl-7-amide (pH 7.0, 37°C, cathepsin L2); 1.93 s-1 for tosyl-Gly-Pro-Arg-4-methylcoumarinyl-7-amide (pH 7.0, 37°C, cathepsin L2); 3.75 s-1 for tert-butyloxycarbonyl-Val-Leu-Lys-4-methylcoumarinyl-7-amide (pH 7.0, 37°C, cathepsin L2)
Specific activity: 1.94 µmol/min/mg
Localisation: extracellular (secreted by adult flukes)
Source tissue: culture medium
Subunits: x * 29500, SDS-Page
Molecular weight: 29500 Da (x * 29500, SDS-Page)
Organic solvents: Ethanol (10% v/v, no inactivation of cathepsin L1 or cathepsin L2)
Names used: cathepsin L2

Stack, C.M.; Donnelly, S.; Lowther, J.; Xu, W.; Collins, P.R.; Brinen, L.S.; Dalton, J.P. The major secreted cathepsin L1 protease of the liver fluke, Fasciola hepatica: a Leu-12 to Pro-12 replacement in the nonconserved C-terminal region of the prosegment prevents complete enzyme autoactivation and allows definition of the molecular events in (2007), J. Biol. Chem., 282, 16532-16543.
Organisms: Fasciola hepatica
Substrates and products: procathepsin L2 + H2O -> ? (procathepsin L2 autocatalytically processes and activates to its mature enzyme (FheCL2). FheCL2, which, unlike FheCL1, can readily accept proline in the S2 subsite of its active site, can trans-process the double variant FheproCL1Pro-12/Gly26 by cleavage at the Pro-12-Ser-11-/-His-10 sequence)
Post-translational modification: proteolytic modification (procathepsin L2 autocatalytically processes and activates to its mature enzyme (FheCL2))
Names used: cathepsin L2 protease; FhCL2

Stack, C.M.; Caffrey, C.R.; Donnelly, S.M.; Seshaadri, A.; Lowther, J.; Tort, J.F.; Collins, P.R.; Robinson, M.W.; Xu, W.; McKerrow, J.H.; Craik, C.S.; Geiger, S.R.; Marion, R.; Brinen, L.S.; Dalton, J.P. Structural and functional relationships in the virulence-associated cathepsin L proteases of the parasitic liver fluke, Fasciola hepatica (2008), J. Biol. Chem., 283, 9896-9908.
Organisms: Fasciola hepatica
Protein: Cat-1 (Q24940)
Substrates and products: benzyloxycarbonyl-L-Leu-L-Arg-4-methylcoumarinyl-7-amide + H2O -> benzyloxycarbonyl-L-Leu-L-Arg + 7-amino-4-methylcoumarin (FhCL2); benzyloxycarbonyl-L-Phe-L-Arg-4-methylcoumarinyl-7-amide + H2O -> benzyloxycarbonyl-L-Phe-L-Arg + 7-amino-4-methylcoumarin (FhCL2); benzyloxycarbonyl-L-Pro-L-Arg-4-methylcoumarinyl-7-amide + H2O -> benzyloxycarbonyl-L-Pro-L-Arg + 7-amino-4-methylcoumarin (FhCL2); Collagen + H2O -> ? (whereas FheCL1 produces clear degradation fragments, FheCL2 degrades the collagen completely, particularly at pH 4.0, indicating that only the latter cleaves efficiently within the helical structures); FheCL1 and FheCL2 exhibit similar preferences for amino acids at P1. Both enzymes have a clear preference for Arg at P1 position, but other residues accommodate in this position include Lys, Glu, Thr, and Met. These are all cleaved at similar relative rates to that observed for human cathepsin L and cathepsin K. FheCL1 and FheCL2 are similar to cathepsin K with regard to their preference for a P2 position Leu over Phe (human cathepsin L has a preference for P2 position Phe over Leu). Both enzymes can accommodate Pro in the P2 position, but this is more readily accepted by FheCL2 compared with FheCL1. Neither enzyme, however, cleaves substrates with this residue in the P2 position as readily as human cathepsin K; tert-butoxycarbonyl-Gly-Pro-Arg-4-methylcoumarinyl-7-amide + H2O -> tert-butoxycarbonyl-Gly-Pro-Arg + 7-amino-4-methylcoumarin (FhCL2); tosyl-Gly-Pro-Arg-4-methylcoumarinyl-7-amide + H2O -> tosyl-Gly-Pro-Arg + 7-amino-4-methylcoumarin (FhCL2)
Inhibitors (-): benzyloxycarbonyl-Phe-Ala-diazomethyl ketone (FheCL2); cathepsin K inhibitor II (FheCL2)
Ki: 0.000023 mM for cathepsin K inhibitor II (FheCL2); 0.00167 mM for benzyloxycarbonyl-Phe-Ala-diazomethyl ketone (FheCL2)
KM: 0.0014 mM for benzyloxycarbonyl-L-Leu-L-Arg-4-methylcoumarinyl-7-amide (FheCL2); 0.0153 mM for tosyl-Gly-Pro-Arg-4-methylcoumarinyl-7-amide (FheCL2); 0.0337 mM for tert-butoxycarbonyl-Gly-Pro-Arg-4-methylcoumarinyl-7-amide (FheCL2); 0.04 mM for benzyloxycarbonyl-L-Phe-L-Arg-4-methylcoumarinyl-7-amide (FheCL2); 0.084 mM for benzyloxycarbonyl-L-Pro-L-Arg-4-methylcoumarinyl-7-amide (FheCL2)
kcat: 1.17 s-1 for tosyl-Gly-Pro-Arg-4-methylcoumarinyl-7-amide (FheCL2); 1.62 s-1 for benzyloxycarbonyl-L-Leu-L-Arg-4-methylcoumarinyl-7-amide (FheCL2); 1.7 s-1 for benzyloxycarbonyl-L-Phe-L-Arg-4-methylcoumarinyl-7-amide (FheCL2); 2.48 s-1 for tert-butoxycarbonyl-Gly-Pro-Arg-4-methylcoumarinyl-7-amide (FheCL2); 2.64 s-1 for benzyloxycarbonyl-L-Pro-L-Arg-4-methylcoumarinyl-7-amide (FheCL2)
Post-translational modification: proteolytic modification (FhCL2 is expressed as 37000 Da zymogen that autocatalytically processes at pH 4.5 to produce a 24500 Da mature enzyme)
Cloning: recombinantly expressed in Pichia pastoris
Purification: recombinant zymogen of cathepsin L2
Names used: FhCL2

Dowd, A.J.; McGonigle, S.; Dalton, J.P. Fasciola hepatica cathepsin L proteinase cleaves fibrinogen and produces a novel type of fibrin clot (1995), Eur. J. Biochem., 232, 241-246.
Organisms: Fasciola hepatica
Substrates and products: Fibrin + H2O -> ? (cathepsin L proteinase cleaves fibrinogen and produces a novel type of fibrin clot)
Inhibitors (-): fibrin clot formation by cathepsin L is not inhibited by the thrombin inhibitor hirudin or by the anti-polymerant H-Gly-Pro-Arg-Pro-OH
Names used: cathepsin L2

Berasain, P.; Carmona, C.; Frangione, B.; Dalton, J.P.; Goni, F. Fasciola hepatica: parasite-secreted proteinases degrade all human IgG subclasses: determination of the specific cleavage sites and identification of the immunoglobulin fragments produced (2000), Exp. Parasitol., 94, 99-110.
Organisms: Fasciola hepatica
Substrates and products: human IgG + H2O -> ? (both cathepsins L produce similar degradation patterns and cleave all human IgG subclasses at the hinge region, yielding at pH 7.3 and 37°C Fab and Fc fragments in the case of IgG1 and IgG3 or Fab(2) and Fc in IgG2 and IgG4. Both liver fluke cathepsins L cleave the peptide bonds 237His-Thr, 237Glu-Cys, 233Gly-Asp, and 241Ser-Cys of the gamma1, gamma2, gamma3, and gamma4 H chains, respectively. Therefore, the enzymes are interacting with the following P3-P'3 sequences, Lys-Thr-His-Thr-Cys-Pro, Cys-Val-Glu-Asp-Pro-Pro, Pro-Leu-Gly-Asp-Thr-Thr, and Cys-Pro-Ser-Cys-Pro-Ala. The specificity of the liver fluke cathepsins L for peptide bonds in proteins is less defined. The P1 position, for instance, can be occupied by hydrophobic, hydrophilic, acidic, or basic residues. The P3 and P2 positions are occupied by hydrophobic amino acids with the exception of the gamma1 sequence which contains a basic lysine and a hydrophilic threonine, respectively. In addition the specificity between the enzyme and its substrate would depend on which of the amino acids of the substrate can be really exposed to the active site); tosyl-Gly-Pro-Arg-4-methylcoumarinyl-7-amide + H2O -> tosyl-Gly-Pro-Arg + 7-amino-4-methylcoumarin
Activators (+): dithiothreitol (the cathepsins L needed the presence of dithiothreitol to digest IgG1, IgG2, and IgG4 whereas IgG3 was identically cleaved under both reducing and nonreducing conditions)
Specific activity: 16.2 µmol/min/mg (substrate: tosyl-Gly-Pro-Arg-4-methylcoumarinyl-7-amide)
Names used: cathepsin L2; CL2

Smooker, P.M.; Whisstock, J.C.; Irving, J.A. Siyaguna, S.; Spithill, T.W.: Pike, R.N.: A single amino acid substitution affects substrate specificity in cysteine proteinases from Fasciola hepatica (2000), Protein Sci., 9, 2567-2572.
Organisms: Fasciola hepatica
Substrates and products: benzyloxycarbonyl-Phe-Arg-7-amido-4-methylcoumarin + H2O -> benzyloxycarbonyl-Phe-Arg + 7-amino-4-methyl coumarin (cathepsin L2); tosyl-Gly-Phe-Arg-7-amido-4-methylcoumarin + H2O -> tosyl-Gly-Phe-Arg + 7-amino-4-methylcoumarin (cathepsin L2); tosyl-Gly-Pro-Arg-7-amido-4-methylcoumarin + H2O -> tosyl-Gly-Pro-Arg + 7-amino-4-methyl coumarin (cathepsin L2)
KM: 0.0155 mM for benzyloxycarbonyl-Phe-Arg-7-amido-4-methylcoumarin (FhCatL2); 0.0327 mM for tosyl-Gly-Phe-Arg-7-amido-4-methylcoumarin (FhCatL2); 0.0483 mM for tosyl-Gly-Pro-Arg-7-amido-4-methylcoumarin (FhCatL2)
kcat: 26.3 s-1 for tosyl-Gly-Phe-Arg-7-amido-4-methylcoumarin (FhCatL2); 50 s-1 for benzyloxycarbonyl-Phe-Arg-7-amido-4-methylcoumarin (FhCatL2); 440 s-1 for tosyl-Gly-Pro-Arg-7-amido-4-methylcoumarin (FhCatL2)
Post-translational modification: proteolytic modification (38000 Da proenzyme, 26000 Da mature enzyme)
Subunits: x * 26000, mature enzyme, SDS-PAGE
Molecular weight: 26000 Da (x * 26000, mature enzyme, SDS-PAGE)
Cloning: expression in Saccharomyces cerevisiae
Names used: cathepsin L2; FhCatL2

Robinson, M.W.; Dalton, J.P.; Donnelly, S. Helminth pathogen cathepsin proteases (2008), Trends Biochem. Sci., 33, 601-608.
Organisms: Fasciola hepatica
Protein: Cat-1 (Q24940)
Substrates and products: Collagen + H2O -> ? (FhCL2 cleaves substrates with a bulky proline in the P2 position as the native collagen, which contains a repeat motif of Gly-Pro-Xaa (in which Xaa is any amino acid). By contrast these substrates are poorly cleaved by FhCL1 and not at all by human cathepsin L)
Names used: FhCL2

Robinson, M.W.; Tort, J.F.; Lowther, J.; Donnelly, S.M.; Wong, E.; Xu, W.; Stack, C.M.; Padula, M.; Herbert, B.; Dalton, J.P. Proteomics and phylogenetic analysis of the cathepsin L protease family of the helminth pathogen Fasciola hepatica: expansion of a repertoire of virulence-associated factors (2008), Mol. Cell. Proteomics, 7, 1111-1123.
Organisms: Fasciola hepatica
Protein: FheCL2 (Q7JNQ8)
Substrates and products: benzyloxycarbonyl-Leu-Arg-7-amido-4-methylcoumarin + H2O -> benzyloxycarbonyl-Leu-Arg + 7-amino-4-methylcoumarin; benzyloxycarbonyl-Phe-Arg-7-amido-4-methylcoumarin + H2O -> benzyloxycarbonyl-Phe-Arg + 7-amino-4-methylcoumarin; benzyloxycarbonyl-Pro-Arg-7-amido-4-methylcoumarin + H2O -> benzyloxycarbonyl-Pro-Arg + 7-amino-4-methylcoumarin
KM: 0.0036 mM for benzyloxycarbonyl-Leu-Arg-7-amido-4-methylcoumarin (37°C, pH 7.3); 0.0044 mM for benzyloxycarbonyl-Leu-Arg-7-amido-4-methylcoumarin (37°C, pH 5.5); 0.016 mM for benzyloxycarbonyl-Phe-Arg-7-amido-4-methylcoumarin (37°C, pH 7.3); 0.0399 mM for benzyloxycarbonyl-Phe-Arg-7-amido-4-methylcoumarin (37°C, pH 5.5); 0.0752 mM for benzyloxycarbonyl-Pro-Arg-7-amido-4-methylcoumarin (37°C, pH 7.3); 0.084 mM for benzyloxycarbonyl-Pro-Arg-7-amido-4-methylcoumarin (37°C, pH 5.5)
kcat: 0.4 s-1 for benzyloxycarbonyl-Phe-Arg-7-amido-4-methylcoumarin (37°C, pH 7.3); 1.6 s-1 for benzyloxycarbonyl-Leu-Arg-7-amido-4-methylcoumarin (37°C, pH 5.5); 1.7 s-1 for benzyloxycarbonyl-Phe-Arg-7-amido-4-methylcoumarin (37°C, pH 5.5); 1.9 s-1 for benzyloxycarbonyl-Pro-Arg-7-amido-4-methylcoumarin (37°C, pH 7.3); 2.6 s-1 for benzyloxycarbonyl-Pro-Arg-7-amido-4-methylcoumarin (37°C, pH 5.5); 3.2 s-1 for benzyloxycarbonyl-Leu-Arg-7-amido-4-methylcoumarin (37°C, pH 7.3)

Sukuru, S.C.; Nigsch, F.; Quancard, J.; Renatus, M.; Chopra, R.; Brooijmans, N.; Mikhailov, D.; Deng, Z.; Cornett, A.; Jenkins, J.L.; Hommel, U.; Davies, J.W.; Glick, M. A lead discovery strategy driven by a comprehensive analysis of proteases in the peptide substrate space (2010), Protein Sci., 19, 2096-2109.
Organisms: Homo sapiens
Source tissue: breast adenocarcinoma cell; colorectal adenocarcinoma cell

Norbury, L.J.; Beckham, S.; Pike, R.N.; Grams, R.; Spithill, T.W.; Fecondo, J.V.; Smooker, P.M. Adult and juvenile Fasciola cathepsin L proteases: different enzymes for different roles (2011), Biochimie, 93, 604-611.
Organisms: Fasciola hepatica
Protein: FheCL2 (Q7JNQ8)
Substrates and products: S2 subsite preferences are aliphatic over aromatic, L-proline. The enzyme has a preference for leucine over phenylalanine at the P2 position
Names used: cathepsin L2; CatL2

Robinson, M.W.; Corvo, I.; Jones, P.M.; George, A.M.; Padula, M.P.; To, J.; Cancela, M.; Rinaldi, G.; Tort, J.F.; Roche, L.; Dalton, J.P. Collagenolytic activities of the major secreted cathepsin L peptidases involved in the virulence of the helminth pathogen, Fasciola hepatica (2011), PLoS Negl. Trop. Dis., 5, e1012.
Organisms: Fasciola hepatica
Natural substrates and products: Boc-AGPR-7-amido-4-methylcoumarin + H2O -> ?; Boc-VLK-7-amido-4-methylcoumarin + H2O -> ?; Boc-VPR-7-amido-4-methylcoumarin + H2O -> ?; Collagen type I + H2O -> ? (cathepsin L2 cleaves collagen type I at 43 sites within the alpha1 chain and 26 sites within the alpha2 chain); collagen type II + H2O -> ? (cathepsin L2 exhibits collagenase activity by cleaving at multiple sites within the alpha1 and alpha2 triple helix regions (Col domains)); cathepsin L2 readily cleaves substrates with Pro in the P2 position and peptide substrates mimicking the repeating Gly-Pro-Xaa motifs; the cathepsin L zymogen is autocatalytically activated and processed to mature enzyme by incubation for 2 h at 37°C in 0.1 M sodium citrate buffer (pH 5.0) containing 2 mM dithiothreitol and 2.5 mM EDTA; tosyl-GPK-7-amido-4-methylcoumarin + H2O -> ?; tosyl-GPR-7-amido-4-methylcoumarin + H2O -> ?; Z-Gly-Pro-Gly-Gly-Pro-Ala + H2O -> Z-Gly-Pro + Gly-Gly + L-Pro-L-Ala; Z-Gly-Pro-Leu-Gly-Pro + H2O -> Z-Gly-Pro + L-Leu + Gly + L-Pro; Z-Leu-Arg-NHMe + H2O -> ?; Z-Phe-Arg-NHMe + H2O -> ?; Z-VVR-7-amido-4-methylcoumarin + H2O -> ?
Inhibitors (-): cathepsin K inhibitor II (i.e. Z-LNHNHCONHNHLF-Boc); Z-Phe-Ala-CHN2
Ki: 0.00000046 mM for cathepsin K inhibitor II (in 100 mM sodium phosphate buffer (pH 6.0) containing 1 mM dithiothreitol and 1 mM EDTA, at 37°C); 0.00000532 mM for Z-Phe-Ala-CHN2 (in 100 mM sodium phosphate buffer (pH 6.0) containing 1 mM dithiothreitol and 1 mM EDTA, at 37°C)
KM: 0.00153 mM for Z-VVR-7-amido-4-methylcoumarin (in 100 mM sodium phosphate buffer (pH 6.0) containing 1 mM dithiothreitol and 1 mM EDTA, at 37°C); 0.00213 mM for Z-Leu-Arg-NHMe (in 100 mM sodium phosphate buffer (pH 6.0) containing 1 mM dithiothreitol and 1 mM EDTA, at 37°C); 0.0022 mM for Boc-VLK-7-amido-4-methylcoumarin (in 100 mM sodium phosphate buffer (pH 6.0) containing 1 mM dithiothreitol and 1 mM EDTA, at 37°C); 0.0078 mM for Z-Phe-Arg-NHMe (in 100 mM sodium phosphate buffer (pH 6.0) containing 1 mM dithiothreitol and 1 mM EDTA, at 37°C); 0.0094 mM for Boc-AGPR-7-amido-4-methylcoumarin (in 100 mM sodium phosphate buffer (pH 6.0) containing 1 mM dithiothreitol and 1 mM EDTA, at 37°C); 0.01139 mM for Boc-VPR-7-amido-4-methylcoumarin (in 100 mM sodium phosphate buffer (pH 6.0) containing 1 mM dithiothreitol and 1 mM EDTA, at 37°C); 0.0129 mM for tosyl-GPK-7-amido-4-methylcoumarin (in 100 mM sodium phosphate buffer (pH 6.0) containing 1 mM dithiothreitol and 1 mM EDTA, at 37°C); 0.0139 mM for tosyl-GPR-7-amido-4-methylcoumarin (in 100 mM sodium phosphate buffer (pH 6.0) containing 1 mM dithiothreitol and 1 mM EDTA, at 37°C)
kcat: 0.014 s-1 for Z-VVR-7-amido-4-methylcoumarin (in 100 mM sodium phosphate buffer (pH 6.0) containing 1 mM dithiothreitol and 1 mM EDTA, at 37°C); 0.07 s-1 for Boc-VLK-7-amido-4-methylcoumarin (in 100 mM sodium phosphate buffer (pH 6.0) containing 1 mM dithiothreitol and 1 mM EDTA, at 37°C); 0.09 s-1 for Z-Phe-Arg-NHMe (in 100 mM sodium phosphate buffer (pH 6.0) containing 1 mM dithiothreitol and 1 mM EDTA, at 37°C); 0.18 s-1 for tosyl-GPK-7-amido-4-methylcoumarin (in 100 mM sodium phosphate buffer (pH 6.0) containing 1 mM dithiothreitol and 1 mM EDTA, at 37°C); 0.23 s-1 for Boc-VPR-7-amido-4-methylcoumarin (in 100 mM sodium phosphate buffer (pH 6.0) containing 1 mM dithiothreitol and 1 mM EDTA, at 37°C); 0.26 s-1 for tosyl-GPR-7-amido-4-methylcoumarin (in 100 mM sodium phosphate buffer (pH 6.0) containing 1 mM dithiothreitol and 1 mM EDTA, at 37°C); 0.55 s-1 for Boc-AGPR-7-amido-4-methylcoumarin (in 100 mM sodium phosphate buffer (pH 6.0) containing 1 mM dithiothreitol and 1 mM EDTA, at 37°C); 0.95 s-1 for Z-Leu-Arg-NHMe (in 100 mM sodium phosphate buffer (pH 6.0) containing 1 mM dithiothreitol and 1 mM EDTA, at 37°C)
kcat/KM: 9.238 mM-1 s-1 for Z-VVR-7-amido-4-methylcoumarin (in 100 mM sodium phosphate buffer (pH 6.0) containing 1 mM dithiothreitol and 1 mM EDTA, at 37°C); 11.09 mM-1 s-1 for Z-Phe-Arg-NHMe (in 100 mM sodium phosphate buffer (pH 6.0) containing 1 mM dithiothreitol and 1 mM EDTA, at 37°C); 13.75 mM-1 s-1 for tosyl-GPK-7-amido-4-methylcoumarin (in 100 mM sodium phosphate buffer (pH 6.0) containing 1 mM dithiothreitol and 1 mM EDTA, at 37°C); 18.56 mM-1 s-1 for tosyl-GPR-7-amido-4-methylcoumarin (in 100 mM sodium phosphate buffer (pH 6.0) containing 1 mM dithiothreitol and 1 mM EDTA, at 37°C); 20.19 mM-1 s-1 for Boc-VPR-7-amido-4-methylcoumarin (in 100 mM sodium phosphate buffer (pH 6.0) containing 1 mM dithiothreitol and 1 mM EDTA, at 37°C); 30.71 mM-1 s-1 for Boc-VLK-7-amido-4-methylcoumarin (in 100 mM sodium phosphate buffer (pH 6.0) containing 1 mM dithiothreitol and 1 mM EDTA, at 37°C); 58.03 mM-1 s-1 for Boc-AGPR-7-amido-4-methylcoumarin (in 100 mM sodium phosphate buffer (pH 6.0) containing 1 mM dithiothreitol and 1 mM EDTA, at 37°C); 444.1 mM-1 s-1 for Z-Leu-Arg-NHMe (in 100 mM sodium phosphate buffer (pH 6.0) containing 1 mM dithiothreitol and 1 mM EDTA, at 37°C)
Source tissue: larva (liver migrating juvenile and mature bile duct parasites)
Subunits: x * 24500, mature enzyme, SDS-PAGE; x * 37000, proenzyme, SDS-PAGE
Molecular weight: 24500 Da (x * 24500, mature enzyme, SDS-PAGE); 37000 Da (x * 37000, proenzyme, SDS-PAGE)
Cloning: expressed in Pichia angusta
Purification: Ni-NTA-agarose column chromatography
Names used: CL2

Mebius, M.M.; Op Heij, J.M.J.; Tielens, A.G.M.; de Groot, P.G.; Urbanus, R.T.; van Hellemond, J.J. Fibrinogen and fibrin are novel substrates for Fasciola hepatica cathepsin L peptidases (2018), Mol. Biochem. Parasitol., 221, 10-13 .
Organisms: Fasciola hepatica
Protein: A0A220T1Z2 (procathepsin L2)
Substrates and products: Fibrin + H2O -> ?; Fibrinogen + H2O -> ? (FhCL2 demonstrates only minor cleavage of the gamma-chain and slower cleavage of the alpha-chain and beta-chain)
Inhibitors (-): the enzyme's fibrinolytic activity is inhibited by plasma. Addition of GSH to plasma cannot counteract the inhibitory effect of plasma components for FhCL2
Function: physiological function (although no direct anticoagulant effect of the peptidases is observed, cathepsin peptidases from Fasciola are able to degrade purified fibrinogen, with FhCL1 having the highest fibrinogenolytic activity. FhCL1 and FhCL2 also both efficiently degraded fibrin, but FhCL3 does not. FhCL1 has a larger fibrinogenolytic activity than FhCL2 and FhCL3 and is capable of degradation of the fibrinogen alpha-chain, beta-chain, and gamma-chain. FhCL2 and FhCL3 demonstrate only minor cleavage of the gamma-chain and slower cleavage of the alpha-chain and beta-chain compared to FhCL1)
Localisation: extracellular (the enzyme is secreted)
Names used: FhCL2

Martinez-Sernandez, V.; Perteguer, M.J.; Hernandez-Gonzalez, A.; Mezo, M.; Gonzalez-Warleta, M.; Orbegozo-Medina, R.A.; Romaris, F.; Paniagua, E.; Garate, T.; Ubeira, F.M. Comparison of recombinant cathepsins L1, L2, and L5 as ELISA targets for serodiagnosis of bovine and ovine fascioliasis (2018), Parasitol. Res., 117, 1521-1534 .
Organisms: Fasciola hepatica
Protein: A0A220T1Z2 (procathepsin L2)
Function: evolution (adult flukes produce three different clades of cathepsin Ls: FhCL1, FhCL2, and FhCL5)
pH optimum: 7.4 (assay at)
Temperature optimum: 37 °C (assay at)
Cloning: gene FhpCL2, DNA and amino acid sequence determination and analysis, sequence comparisons of rFhpCLs, recombinant expression of His-tagged enzyme in Escherichia coli
Purification: recombinant solubilized and refolded His-tagged enzyme from Escherichia coli by nickel affinity chromatography
Renaturation: recombinant His-tagged enzyme from Escherichia coli inclusion bodies, solubilization by 8 M urea, followed by dilution, dialysis, and ultrafiltration
Application: diagnostics (analysis of the diagnostic values of the three different clades of cathepsin Ls, FhCL1, FhCL2, and FhCL5, from adult flukes in an ELISA, test of sera from sheep and cattle naturally infected with Fasciola hepatica, assessment of cross-reactive antibodies, overview. For sheep sera, the sensitivity is 100% for the three rFhpCLs, while for cattle sera, the highest sensitivity is obtained using rFhpCL2 (97%), being equal for both rFhpCL1 and rFhpCL5 (87.9%), after adjusting cut-offs for maximum specificity)
Names used: FhpCL2